2-Isopropylmalate (cpd01646) in ModelSEED biochemistry

formula C7H10O5, charge -2, mass 174.0; SMILES CC(C)C(O)(CC(=O)[O-])C(=O)[O-]; InChIKey BITYXLXUCSKTJS-ZETCQYMHSA-L

Synonyms: (2S)-2-isopropylmalate; (2S)-2-Hydroxy-2-isopropylsuccinic acid; (2S)-2-Isopropylmalate; (2S)-2-hydroxy-2-(propan-2-yl)butanedioate; 2-Hydroxy-2-isopropylbutanedioate; 2-Isopropylmalic acid; 2-isopropylmalic acid; 3-Carboxy-3-hydroxy-4-methylpentanoate

KEGG C02504; MetaCyc 3-CARBOXY-3-HYDROXY-ISOCAPROATE; ChEBI 1178; BiGG 3c3hmp

Formed in:
- 2-Isopropylmalate [inside] <=> 2-Isopropylmalate [outside] (rxn09801)
- Acetyl-CoA + 3-Methyl-2-oxobutanoate => CoA + 2-Isopropylmalate (rxn30571)
Consumed in:
- CoA + H+ + 2-Isopropylmalate <=> H2O + Acetyl-CoA + 3-Methyl-2-oxobutanoate (rxn00902, EC 2.3.3.13, 4.1.3.12)
- 2-Isopropylmalate <=> H2O + 2-Isopropylmaleate (rxn02789, EC 4.2.1.33)
- 2-Isopropylmalate <=> 3-Isopropylmalate (rxn12193, EC 4.2.1.33)
- NAD + 2-Isopropylmalate <=> NADH + CO2 + 4MOP (rxn13022)
- NAD + L-Glutamate + 2-Isopropylmalate <=> NADH + CO2 + 2-Oxoglutarate + Leucine (rxn33936, EC 1.1.1.85, 2.6.1.42)